Organism: Prochlorococcus marinus (strain SARG / CCMP1375 / SS120)

Sub-pathway: L-arginine from L-ornithine and carbamoyl phosphate
Step 1 of 3: Ornithine carbamoyltransferase, gene argF (Pro_1337), UniProt Q7VAW6, EC 2.1.3.3
  carbamoyl phosphate + L-ornithine = L-citrulline + phosphate + H(+) [RHEA:19513]
  Location: Cytoplasm
  Evidence for the pathway: by sequence model
Step 2 of 3: Argininosuccinate synthase, gene argG (Pro_1875), UniProt Q7V9F8, EC 6.3.4.5
  L-citrulline + L-aspartate + ATP = 2-(N(omega)-L-arginino)succinate + AMP + diphosphate + H(+) [RHEA:10932]
  Location: Cytoplasm
  Evidence for the pathway: by sequence model
Step 3 of 3: Argininosuccinate lyase, gene argH (Pro_0012), UniProt Q7VEK0, EC 4.3.2.1
  2-(N(omega)-L-arginino)succinate = fumarate + L-arginine [RHEA:24020]
  Location: Cytoplasm
  Evidence for the pathway: by sequence model

Sub-pathway: L-ornithine and N-acetyl-L-glutamate from L-glutamate and N(2)-acetyl-L-ornithine (cyclic)
Step 1 of 1: Arginine biosynthesis bifunctional protein ArgJ, gene argJ (Pro_0054), UniProt Q7VEF9, EC 2.3.1.35, 2.3.1.1
  N(2)-acetyl-L-ornithine + L-glutamate = N-acetyl-L-glutamate + L-ornithine [RHEA:15349]
  L-glutamate + acetyl-CoA = N-acetyl-L-glutamate + CoA + H(+) [RHEA:24292]
  Location: Cytoplasm
  Evidence for the pathway: by sequence model

Sub-pathway: N(2)-acetyl-L-ornithine from L-glutamate
Step 1 of 4: Arginine biosynthesis bifunctional protein ArgJ, gene argJ (Pro_0054), UniProt Q7VEF9, EC 2.3.1.35, 2.3.1.1
  N(2)-acetyl-L-ornithine + L-glutamate = N-acetyl-L-glutamate + L-ornithine [RHEA:15349]
  L-glutamate + acetyl-CoA = N-acetyl-L-glutamate + CoA + H(+) [RHEA:24292]
  Location: Cytoplasm
  Evidence for the pathway: by sequence model
Step 2 of 4: Acetylglutamate kinase, gene argB (Pro_0499), UniProt Q7VD84, EC 2.7.2.8
  N-acetyl-L-glutamate + ATP = N-acetyl-L-glutamyl 5-phosphate + ADP [RHEA:14629]
  Location: Cytoplasm
  Evidence for the pathway: by sequence model
Step 3 of 4: N-acetyl-gamma-glutamyl-phosphate reductase, gene argC (Pro_0944), UniProt Q7VBZ8, EC 1.2.1.38
  N-acetyl-L-glutamate 5-semialdehyde + phosphate + NADP(+) = N-acetyl-L-glutamyl 5-phosphate + NADPH + H(+) [RHEA:21588]
  Location: Cytoplasm
  Evidence for the pathway: by sequence model
Step 4 of 4: Acetylornithine aminotransferase, gene argD (Pro_1375), UniProt Q7VAS9, EC 2.6.1.11
  N(2)-acetyl-L-ornithine + 2-oxoglutarate = N-acetyl-L-glutamate 5-semialdehyde + L-glutamate [RHEA:18049]
  Cofactors: pyridoxal 5'-phosphate
  Location: Cytoplasm
  Evidence for the pathway: by sequence model

Pathway: L-arginine biosynthesis (amino-acid biosynthesis) in Prochlorococcus marinus (strain SARG / CCMP1375 / SS120).
